Text mining of the figure suggests these Homo sapiens genes: RUNX2, ELK1, UNK, COL10A1, FGFR1, FGFR3

Caption: Schematic model of FGF-2 and FGF-18 signaling pathways in articular cartilage and IVD. A: FGF-2 binds to both FGFR1 and FGFR3 with high affinity. The phosphorylation of FGFR1 triggers Ras and PKCδ activation, which converge on the Raf-MEK1/2–ERK1/2 axis. Active ERK1/2 utilizes at least two critical transcription factors, Elk-1 and RUNX2, to upregulate an array of genes including MMP-13, ADAMTS-4, ADAMTS-5, COL10A1, and VEGF. In parallel, PKCδ also activates p38 and JNK, which act in concert with ERK1/2 to promote ECM degeneration and inhibition of anabolic activities. The binding of FGF-2 to FGFR3 may counteract the FGF-2-induced catabolic pathway, similar to that utilized by FGF-18. Therefore, the ratio of FGFR3/FGFR1 is a key to the biological outcome of FGF-2. B: FGF-18 specifically binds to FGFR3, which in turn activates MAPK and Akt pathways. The MAPK pathway differs from those in FGF-2 signaling, because neither Elk-1 nor RUNX2 is activated as a result. The Akt pathway may enhance PG deposition and account for the anabolic activity of FGF-18.
Paper: Fibroblast Growth Factor Control of Cartilage Homeostasis. M.B. Ellman, et al. J Cell Biochem. ;114(4):735-742. PMC3690116, Fig. 1
Pathway figure: Schematic model of FGF-2 and FGF-18 signaling pathways in articular cartilage and IVD
